A KEGG ortholog group

[Pathways]
- Two-component system (map02020)

This ortholog is kinase-associated protein B.
KEGG ortholog K06347
Symbol: kapB

[Genes in model organisms]
- Bacillus subtilis subsp. subtilis 168: kapB
